CSN1S1 (casein alpha s1)
Signalling relations curated in SPIKE. Organism: Homo sapiens.

Upstream: ATM regulates (effect not stated) CSN1S1 by phosphorylation. Shelly
Interacts with: TOLLIP (Y2H) [PMID 20936779]; KLK6 [PMID 12878203]